Organism: Natrialba magadii (strain ATCC 43099 / DSM 3394 / CCM 3739 / CIP 104546 / IAM 13178 / JCM 8861 / NBRC 102185 / NCIMB 2190 / MS3) (Natronobacterium magadii)

Sub-pathway: FAD from FMN
Step 1 of 1: FAD synthase, gene ribL (Nmag_0621), UniProt D3SYU6, EC 2.7.7.2
  FMN + ATP + H(+) = FAD + diphosphate [RHEA:17237]
  Cofactors: a divalent metal cation
  Evidence for the pathway: by sequence model

Pathway: FAD biosynthesis (cofactor biosynthesis) in Natrialba magadii (strain ATCC 43099 / DSM 3394 / CCM 3739 / CIP 104546 / IAM 13178 / JCM 8861 / NBRC 102185 / NCIMB 2190 / MS3) (Natronobacterium magadii).
